# NR1H4-RELA complex

Organism: Homo sapiens
Source: CORUM
Cell line: MCF-7 cells
Purification: coimmunoprecipitation; chromatin immunoprecipitation assay; electrophoretic mobility shift assay
Reference: PMID 21499302

The FXR (NR1H4) ligand chenodiol (CDCA) enhances formation of the NR1H4-RELA complex.

Subunits (2):
- NR1H4 (nuclear receptor subfamily 1 group H member 4): Bile acid receptor
- RELA (RELA proto-oncogene, NF-kB subunit): Transcription factor p65

Synonyms: FXR-RELA complex
Functions: nucleus; regulation of DNA-templated transcription; cellular response to bile acid
Disease: In this study, it was shown that activation of Farnesoid X Receptor (FXR; NR1H4), by the primary bile acid chenodeoxycholic acid (CDCA), inhibits growth of Tamoxifen-resistant breast cancer cells (MCF-7 cells).
Drugs: Using electrophoretic mobility shift assays in MCF-7 cells, it was shown that chenodiol (CDCA) increases the formation of the NR1H4-RELA complex (PMID: 21499302). Formation of the NR1H4-RELA complex inhibits the binding of NF-kappaB (RELA) to human HER2 promoter region mediating down-regulation of HER2 at the transcriptional level.
